Causal activity model. Organism: Mus musculus, Homo sapiens.

1. GTP-dependent protein binding, enabled by Exoc4 [co-immunoprecipitation: PMID 26582389]
   occurs in: kidney inner medulla collecting duct epithelial cell [PMID 26582389]
2. GTP-dependent protein binding, enabled by Arl13b [co-immunoprecipitation: PMID 26582389]
   occurs in: kidney inner medulla collecting duct epithelial cell [PMID 26582389]
3. GTP-dependent protein binding, enabled by Exoc2 [co-immunoprecipitation: PMID 26582389]
   occurs in: kidney inner medulla collecting duct epithelial cell [PMID 26582389]
4. activity of Exoc2 [immunofluorescence: PMID 26582389]
   occurs in: ciliary base (part of 9+0 non-motile cilium) [PMID 26582389]
5. activity of Exoc7 [immunofluorescence: PMID 26582389]
   occurs in: ciliary base (part of 9+0 non-motile cilium) [PMID 26582389]
6. activity of Exoc2 [immunofluorescence: PMID 26582389]
   occurs in: ciliary shaft (part of 9+0 non-motile cilium) [PMID 26582389]
7. activity of Arl13b [immunofluorescence: PMID 26582389]
   occurs in: ciliary base (part of 9+0 non-motile cilium) [PMID 26582389]
8. activity of Arl13b [immunofluorescence: PMID 26582389]
   occurs in: ciliary shaft (part of 9+0 non-motile cilium) [PMID 26582389]
9. activity of EXOC4 [immunofluorescence: PMID 26582389]
   occurs in: ciliary shaft (part of 9+0 non-motile cilium) [PMID 26582389]
10. activity of ARL13B [immunofluorescence: PMID 26582389]
   occurs in: 9+0 non-motile cilium [PMID 26582389]
11. activity of Exoc8 [immunofluorescence: PMID 26582389]
   occurs in: ciliary base (part of 9+0 non-motile cilium) [PMID 26582389]
12. activity of Exoc5 [immunofluorescence: PMID 26582389]
   occurs in: ciliary base (part of 9+0 non-motile cilium) [PMID 26582389]
13. activity of Arl13b [mutant phenotype: PMID 26582389]
   part of: non-motile cilium assembly (part of kidney development) [PMID 26582389]
14. activity of Exoc5 [mutant phenotype: PMID 26582389]
   part of: non-motile cilium assembly (part of kidney development) [PMID 26582389]

Gene products: ARL13B, Arl13b, EXOC4, Exoc2, Exoc4, Exoc5, Exoc7, Exoc8

Model: PMID:26582389-KRC Arl13b & exocyst
Arl13btm1Tc (conditional; MGI:4948239) & Tg(Nes-cre)1Kln (MGI:2176173)
Exoc2 = 2410030I24Rik, Sec5, Sec5l1
Exoc4 = Sec8
Exoc5tm1c(KOMP)Mbp (MGI:5774863) + Tg(Cdh16-cre)91Igr (MGI:2665300)
Exoc7 = Exo70, sec70
GTP-dependent binding showed partly with co-IPs from mouse IMDC3 cells, but informed by additional work with purified murine Arl13b and rat exocyst subunits showing that direct interactions are between Arl13b and each of Exoc4 and Exoc2 (didn't feel like fiddling with cross-species binding annotations)
J:234047